NHEJ1: pathway-derived functional interactions
Reactome functional interaction network. Organism: Homo sapiens.

- NHEJ1 is acted on by [expression control] RAD21.
- NHEJ1 is functionally linked, without direction, to [same complex, shared input] DCLRE1C, LIG4, POLL, POLM, PRKDC, XRCC4, XRCC5, XRCC6.